U6 snRNP role in pre-mRNA splicing

Organism: Plasmodium falciparum 3D7
Source: Malaria Parasite Metabolic Pathways (MPMP)

Category: Genetic Information Processing > Transcription - snRNP assembly

Proteins in the map:
- Lsm complex: PF3D7_0520300 (U6 snRNA-associated Sm-like protein LSm2, putative); PF3D7_0819900 (U6 snRNA-associated Sm-like protein LSm3, putative); PF3D7_0829300 (U6 snRNA-associated Sm-like protein LSm8, putative); PF3D7_1107000 (U6 snRNA-associated Sm-like protein LSm4, putative); PF3D7_1209200 (U6 snRNA-associated Sm-like protein LSm7, putative); PF3D7_1325000 (U6 snRNA-associated Sm-like protein LSm6, putative); PF3D7_1443300 (U6 snRNA-associated Sm-like protein LSm5, putative)
- Prp24: PF3D7_0920900 (U4/U6 snRNA-associated-splicing factor, putative); PF3D7_1321700 (splicing factor 1)
- U1: PF3D7_0218500 (small nuclear ribonucleoprotein Sm D2, putative); PF3D7_0812700 (U1 small nuclear ribonucleoprotein c, putative); PF3D7_0822300 (small nuclear ribonucleoprotein G, putative); PF3D7_0935000 (U2 small nuclear ribonucleoprotein B'', putative); PF3D7_1126900 (small nuclear ribonucleoprotein F, putative); PF3D7_1243100 (zinc finger protein, putative); PF3D7_1306900 (U1 small nuclear ribonucleoprotein A, putative); PF3D7_1367100 (U1 small nuclear ribonucleoprotein 70 kda homolog, putative)
- U2: PF3D7_0319500 (RNA-binding protein, putative); PF3D7_0728800 (conserved Plasmodium protein, unknown function); PF3D7_0935000 (U2 small nuclear ribonucleoprotein B'', putative); PF3D7_1369700 (U2 small nuclear ribonucleoprotein A', putative)
- U4/U6: PF3D7_0520300 (U6 snRNA-associated Sm-like protein LSm2, putative); PF3D7_1123900 (13 kda ribonucleoprotein-associated protein, putative); PF3D7_1309300 (U4/U6 small nuclear ribonucleoprotein PRP3, putative); PF3D7_1343900 (U4/U6 small nuclear ribonucleoprotein PRP4, putative)
- U4/U6.U5 small nuclear ribonucleoprotein, putative: PF3D7_0818000
- U5: PF3D7_0822300 (small nuclear ribonucleoprotein G, putative); PF3D7_0822800 (U5 small nuclear ribonucleoprotein 40 kda protein, putative); PF3D7_1003800 (U5 small nuclear ribonucleoprotein component, putative); PF3D7_1110200 (pre-mRNA-processing factor 6, putative)
